URM1 (ubiquitin related modifier 1)
Signalling relations curated in SPIKE. Organism: Homo sapiens.

- Interacts with: ASCC2 (Y2H) [PMID 16169070, 17145710]; CDK11B (Y2H) [PMID 16169070, 17145710]; TBL3 (Y2H) [PMID 16169070, 17145710]